ADIPOQ: innate immunity interactions
Curated in InnateDB. Organism: Homo sapiens.

- Complex of 4 interactors (physical interaction). affinity chromatography technology, PMID 18179772